Activated Wnt/Frizzled pathway leads to increased，Vascular endothelial dysfunction
Key event relationship 3022, AOP-Wiki
Upstream event: Activated Wnt/Frizzled pathway
Downstream event: increased，Vascular endothelial dysfunction

Part of:
- The AOP framework on ROS-mediated oxidative stress induced vascular disrupting effects (AOP 511)